NorR2 regulon
Vibrio parahaemolyticus RIMD 2210633, RegPrecise 3

Biological process: Nitrosative stress response
Effector: Nitric oxide
Regulator family: Fis
Regulator locus tag: VP1190
Regulog: NorR2 - Vibrionales
Regulator type: Transcription factor
Regulation mode: repressor (activator)
Size: 3 genes in 2 operons
Method: comparative genomics reconstruction; positions are relative to the first gene's start codon

Regulated operons:
Operon norR2
  Site: CGATGTTCAAATGACATCA at -61 (score 5.4)
  norR2 (VP1190): anaerobic nitric oxide reductase transcription regulator, Fis family
Operon hcp-hcr
  Sites: CGATGTAATTAAGACATCA at -159 (score 5.9); CGTTGTCTTAATTACATCA at -136 (score 5.7)
  hcp (VP1189): Hydroxylamine reductase (EC 1.7.-.-)
  hcr (VP1188): NADH oxidoreductase hcr (EC 1.-.-.-)
